MNXR195021: reaction in the MetaNetX namespace

Reaction: N-Succinyl-D-phenylalanyl-glycine (MNXM1137345) = N-Succinyl-L-phenylalanyl-glycine (MNXM1137346)
Not balanced or not checked.
EC numbers: 5.1.1

The same reaction in each source database:
- SABIO-RK 15600: N-Succinyl-L-phenylalanyl-glycine = N-Succinyl-D-phenylalanyl-glycine
